Ergot alkaloid biosynthesis in Aspergillus fumigatus (strain ATCC MYA-4609 / CBS 101355 / FGSC A1100 / Af293) (Neosartorya fumigata)

Class: Alkaloid biosynthesis

Member: Tryptophan dimethylallyltransferase, gene dmaW, UniProt Q50EL0, EC 2.5.1.34
  dimethylallyl diphosphate + L-tryptophan = 4-(3-methylbut-2-enyl)-L-tryptophan + diphosphate [RHEA:14173] PMID:15870460
  Evidence for the pathway: experimental (PMID:15870460, PMID:23435153)
Member: Chanoclavine-I aldehyde reductase easA, gene easA, UniProt Q4WZ70, EC 1.3.1.100
  dihydrochanoclavine-I aldehyde + NADP(+) = chanoclavine-I aldehyde + NADPH + H(+) [RHEA:35947] PMID:20526482
  Cofactors: FMN
  Evidence for the pathway: experimental (PMID:20526482)
Member: Catalase easC, gene easC, UniProt Q4WZ63, EC 1.11.-.-
  Cofactors: heme
  Function: Catalase; part of the gene cluster that mediates the biosynthesis of fumiclavanine C, a fungal ergot alkaloid (PubMed:15933009, PubMed:23435153, PubMed:26972831). DmaW catalyzes the first step of ergot alkaloid biosynthesis by condensing dimethylallyl diphosphate (DMAP) and tryptophan to form 4-dimethylallyl-L-tryptophan (PubMed:15870460). The second step is catalyzed by the methyltransferase easF that methylates 4-dimethylallyl-L-tryptophan in the presence of S-adenosyl-L-methionine, resulting in the formation of 4-dimethylallyl-L-abrine (By similarity). The catalase easC and the FAD-dependent oxidoreductase easE then transform 4-dimethylallyl-L-abrine to chanoclavine-I which is further oxidized by EasD in the presence of NAD(+), resulting in the formation of chanoclavine-I aldehyde (PubMed:20039019, PubMed:20526482, PubMed:21409592, PubMed:23435153). EasA reduces chanoclavine-I aldehyde to dihydrochanoclavine-I aldehyde that spontaneously dehydrates to form 6,8-dimethyl-6,7-didehydroergoline (PubMed:20526482). EasG then catalyzes the reduction of 6,8-dimethyl-6,7-didehydroergoline to form festuclavine (PubMed:20526482). Hydrolysis of festuclavine by easM then leads to the formation of fumigaclavine B which is in turn acetylated by easN to fumigaclavine A (PubMed:26972831). Finally, easL catalyzes the conversion of fumigaclavine A into fumigaclavine C by attaching a dimethylallyl moiety to C-2 of the indole nucleus (PubMed:19672909).
  Evidence for the pathway: experimental (PMID:21409592, PMID:23435153)
Member: Chanoclavine-I dehydrogenase easD, gene easD, UniProt Q4WZ66, EC 1.1.1.332
  chanoclavine-I + NAD(+) = chanoclavine-I aldehyde + NADH + H(+) [RHEA:33891] PMID:20039019
  Evidence for the pathway: experimental (PMID:20039019)
Member: FAD-linked oxidoreductase easE, gene easE, UniProt Q4WZ61, EC 1.-.-.-
  Cofactors: FAD
  Function: FAD binding oxidoreductase; part of the gene cluster that mediates the biosynthesis of fumiclavanine C, a fungal ergot alkaloid (PubMed:15933009, PubMed:23435153, PubMed:26972831). DmaW catalyzes the first step of ergot alkaloid biosynthesis by condensing dimethylallyl diphosphate (DMAP) and tryptophan to form 4-dimethylallyl-L-tryptophan (PubMed:15870460). The second step is catalyzed by the methyltransferase easF that methylates 4-dimethylallyl-L-tryptophan in the presence of S-adenosyl-L-methionine, resulting in the formation of 4-dimethylallyl-L-abrine (By similarity). The catalase easC and the FAD-dependent oxidoreductase easE then transform 4-dimethylallyl-L-abrine to chanoclavine-I which is further oxidized by EasD in the presence of NAD(+), resulting in the formation of chanoclavine-I aldehyde (PubMed:20039019, PubMed:20526482, PubMed:21409592, PubMed:23435153). EasA reduces chanoclavine-I aldehyde to dihydrochanoclavine-I aldehyde that spontaneously dehydrates to form 6,8-dimethyl-6,7-didehydroergoline (PubMed:20526482). EasG then catalyzes the reduction of 6,8-dimethyl-6,7-didehydroergoline to form festuclavine (PubMed:20526482). Hydrolysis of festuclavine by easM then leads to the formation of fumigaclavine B which is in turn acetylated by easN to fumigaclavine A (PubMed:26972831). Finally, easL catalyzes the conversion of fumigaclavine A into fumigaclavine C by attaching a dimethylallyl moiety to C-2 of the indole nucleus (PubMed:19672909).
  Evidence for the pathway: experimental (PMID:23435153)
Member: 4-dimethylallyltryptophan N-methyltransferase easF, gene easF, UniProt Q4WZ60, EC 2.1.1.261
  4-(3-methylbut-2-enyl)-L-tryptophan + S-adenosyl-L-methionine = 4-(3-methylbut-2-enyl)-L-abrine + S-adenosyl-L-homocysteine + H(+) [RHEA:34435]
  Evidence for the pathway: experimental (PMID:23435153)
Member: Festuclavine dehydrogenase easG, gene easG, UniProt Q4WZ69, EC 1.5.1.44
  festuclavine + NAD(+) = 6,8-dimethyl-6,7-didehydroergoline + NADH + H(+) [RHEA:34055] PMID:20526482
  Function: Festuclavine dehydrogenase; part of the gene cluster that mediates the biosynthesis of fumiclavanine C, a fungal ergot alkaloid (PubMed:15933009, PubMed:22453123). DmaW catalyzes the first step of ergot alkaloid biosynthesis by condensing dimethylallyl diphosphate (DMAP) and tryptophan to form 4-dimethylallyl-L-tryptophan (PubMed:15870460). The second step is catalyzed by the methyltransferase easF that methylates 4-dimethylallyl-L-tryptophan in the presence of S-adenosyl-L-methionine, resulting in the formation of 4-dimethylallyl-L-abrine (By similarity). The catalase easC and the FAD-dependent oxidoreductase easE then transform 4-dimethylallyl-L-abrine to chanoclavine-I which is further oxidized by EasD in the presence of NAD(+), resulting in the formation of chanoclavine-I aldehyde (PubMed:20039019, PubMed:20526482, PubMed:21409592). EasA reduces chanoclavine-I aldehyde to dihydrochanoclavine-I aldehyde that spontaneously dehydrates to form 6,8-dimethyl-6,7-didehydroergoline (PubMed:20526482). EasG then catalyzes the reduction of 6,8-dimethyl-6,7-didehydroergoline to form festuclavine (PubMed:20526482). Hydrolysis of festuclavine by easM then leads to the formation of fumigaclavine B which is in turn acetylated by easN to fumigaclavine A (PubMed:26972831). Finally, easL catalyzes the conversion of fumigaclavine A into fumigaclavine C by attaching a dimethylallyl moiety to C-2 of the indole nucleus (PubMed:19672909).
  Evidence for the pathway: experimental (PMID:20526482)
Member: Cytochrome P450 monooxygenase easK, gene easK, UniProt Q4WZ68, EC 1.-.-.-
  Cofactors: heme
  Function: Cytochrome P450 monooxygenase; part of the gene cluster that mediates the biosynthesis of fumiclavanine C, a fungal ergot alkaloid (PubMed:15933009, PubMed:22453123). DmaW catalyzes the first step of ergot alkaloid biosynthesis by condensing dimethylallyl diphosphate (DMAP) and tryptophan to form 4-dimethylallyl-L-tryptophan (PubMed:15870460). The second step is catalyzed by the methyltransferase easF that methylates 4-dimethylallyl-L-tryptophan in the presence of S-adenosyl-L-methionine, resulting in the formation of 4-dimethylallyl-L-abrine (By similarity). The catalase easC and the FAD-dependent oxidoreductase easE then transform 4-dimethylallyl-L-abrine to chanoclavine-I which is further oxidized by EasD in the presence of NAD(+), resulting in the formation of chanoclavine-I aldehyde (PubMed:20039019, PubMed:20526482, PubMed:21409592). EasA reduces chanoclavine-I aldehyde to dihydrochanoclavine-I aldehyde that spontaneously dehydrates to form 6,8-dimethyl-6,7-didehydroergoline (PubMed:20526482). EasG then catalyzes the reduction of 6,8-dimethyl-6,7-didehydroergoline to form festuclavine (PubMed:20526482). Hydrolysis of festuclavine by easM then leads to the formation of fumigaclavine B which is in turn acetylated by easN to fumigaclavine A (PubMed:26972831). Finally, easL catalyzes the conversion of fumigaclavine A into fumigaclavine C by attaching a dimethylallyl moiety to C-2 of the indole nucleus (PubMed:19672909). The role of the cytochrome P450 monooxygenase easK within the cluster has not been identified yet (PubMed:26972831).
  Evidence for the pathway: curator inference (PMID:22453123)
Member: Fumigaclavine A dimethylallyltransferase easL, gene easL, UniProt Q4WZ67, EC 2.5.1.100, 3.4.11.17
  fumigaclavine A + dimethylallyl diphosphate = fumigaclavine C + diphosphate [RHEA:34263] PMID:16397874
  an N-terminal L-tryptophanyl-L-alpha-aminoacyl-[peptide] + H2O => an N-terminal L-alpha-aminoacyl-[peptide] + L-tryptophan [RHEA:72999] PMID:18635009
  Evidence for the pathway: experimental (PMID:16397874)
Member: Cytochrome P450 monooxygenase easM, gene easM, UniProt Q4WZ65, EC 1.-.-.-
  Cofactors: heme
  Location: Membrane; Single-pass membrane protein
  Function: Cytochrome P450 monooxygenase; part of the gene cluster that mediates the biosynthesis of fumiclavanine C, a fungal ergot alkaloid (PubMed:15933009, PubMed:26972831). DmaW catalyzes the first step of ergot alkaloid biosynthesis by condensing dimethylallyl diphosphate (DMAP) and tryptophan to form 4-dimethylallyl-L-tryptophan (PubMed:15870460). The second step is catalyzed by the methyltransferase easF that methylates 4-dimethylallyl-L-tryptophan in the presence of S-adenosyl-L-methionine, resulting in the formation of 4-dimethylallyl-L-abrine (By similarity). The catalase easC and the FAD-dependent oxidoreductase easE then transform 4-dimethylallyl-L-abrine to chanoclavine-I which is further oxidized by EasD in the presence of NAD(+), resulting in the formation of chanoclavine-I aldehyde (PubMed:20039019, PubMed:20526482, PubMed:21409592). EasA reduces chanoclavine-I aldehyde to dihydrochanoclavine-I aldehyde that spontaneously dehydrates to form 6,8-dimethyl-6,7-didehydroergoline (PubMed:20526482). EasG then catalyzes the reduction of 6,8-dimethyl-6,7-didehydroergoline to form festuclavine (PubMed:20526482). Hydrolysis of festuclavine by easM then leads to the formation of fumigaclavine B which is in turn acetylated by easN to fumigaclavine A (PubMed:26972831). Finally, easL catalyzes the conversion of fumigaclavine A into fumigaclavine C by attaching a dimethylallyl moiety to C-2 of the indole nucleus (PubMed:19672909).
  Evidence for the pathway: experimental (PMID:26972831)
Member: Fumigaclavine B O-acetyltransferase easN, gene easN, UniProt Q4WZ64, EC 2.3.1.205
  fumigaclavine B + acetyl-CoA = fumigaclavine A + CoA [RHEA:34267] PMID:19672909
  Function: Fumigaclavine B O-acetyltransferase; part of the gene cluster that mediates the biosynthesis of fumiclavanine C, a fungal ergot alkaloid (PubMed:15933009, PubMed:26972831). DmaW catalyzes the first step of ergot alkaloid biosynthesis by condensing dimethylallyl diphosphate (DMAP) and tryptophan to form 4-dimethylallyl-L-tryptophan (PubMed:15870460). The second step is catalyzed by the methyltransferase easF that methylates 4-dimethylallyl-L-tryptophan in the presence of S-adenosyl-L-methionine, resulting in the formation of 4-dimethylallyl-L-abrine (By similarity). The catalase easC and the FAD-dependent oxidoreductase easE then transform 4-dimethylallyl-L-abrine to chanoclavine-I which is further oxidized by EasD in the presence of NAD(+), resulting in the formation of chanoclavine-I aldehyde (PubMed:20039019, PubMed:20526482, PubMed:21409592). EasA reduces chanoclavine-I aldehyde to dihydrochanoclavine-I aldehyde that spontaneously dehydrates to form 6,8-dimethyl-6,7-didehydroergoline (PubMed:20526482). EasG then catalyzes the reduction of 6,8-dimethyl-6,7-didehydroergoline to form festuclavine (PubMed:20526482). Hydrolysis of festuclavine by easM then leads to the formation of fumigaclavine B which is in turn acetylated by easN to fumigaclavine A (PubMed:26972831). Finally, easL catalyzes the conversion of fumigaclavine A into fumigaclavine C by attaching a dimethylallyl moiety to C-2 of the indole nucleus (PubMed:19672909).
  Evidence for the pathway: experimental (PMID:19672909)
